Reaction: N5-(cytidine 5'-diphosphoramidyl)-L-glutamine amidohydrolase
KEGG reaction R12251

## Equation
N5-(Cytidine 5'-diphosphoramidyl)-L-glutamine + H2O <=> Cytidine 5'-diphosphoramidate + L-Glutamate

## Compounds
  H2O (C00001, H2O)
  L-Glutamate (C00025, C5H9NO4)
  Cytidine 5'-diphosphoramidate (C22031, C9H16N4O10P2)
  N5-(Cytidine 5'-diphosphoramidyl)-L-glutamine (C22033, C14H23N5O13P2)

## Substrate-product pairs
  L-Glutamate / N5-(Cytidine 5'-diphosphoramidyl)-L-glutamine (RC00090)
  Cytidine 5'-diphosphoramidate / N5-(Cytidine 5'-diphosphoramidyl)-L-glutamine (RC03570)

## Enzymes
  N5-(cytidine 5'-diphosphoramidyl)-L-glutamine hydrolase (EC 3.5.1.129)

## Orthologs
  N5-(cytidine 5'-diphosphoramidyl)-L-glutamine hydrolase (K23150)

## Cross-references
  RHEA: 57315
